hydroquinone
Rattus norvegicus, Comparative Toxicogenomics Database, MeSH C031927

Hydroquinone results in decreased expression of mRNA:
- Apoe, Tet1, Timp2, Timp3 (PMID 33188856)

Hydroquinone results in increased expression of protein:
- Ahr (PMID 29935983)
- Slc2a1 (PMID 27587462)

Hydroquinone results in increased activity of protein:
- Casp3, Casp9 (PMID 26056850)

Hydroquinone results in decreased activity of protein:
- Cat (PMID 26056850)

Hydroquinone results in increased secretion of protein:
- Il17a (PMID 29935983)

Hydroquinone results in increased expression of mRNA:
- Mt2 (PMID 33188856)

Interactions in context:
- alpha-naphthoflavone inhibits the reaction [hydroquinone results in increased expression of AHR protein] (PMID 29935983)
- Acetylcysteine inhibits the reaction [[[Cadmium Chloride results in increased abundance of Cadmium] which co-treated with hydroquinone] results in decreased expression of APOE mRNA] (PMID 33188856)
- Acetylcysteine inhibits the reaction [hydroquinone results in decreased expression of APOE mRNA] (PMID 33188856)
- [[Cadmium Chloride results in increased abundance of Cadmium] which co-treated with hydroquinone] results in decreased expression of APOE mRNA (PMID 33188856)
- [COL2A1 protein co-treated with Freund's Adjuvant co-treated with hydroquinone] results in increased expression of and results in increased secretion of TNF protein (PMID 29908986)
- [COL2A1 protein co-treated with Freund's Adjuvant co-treated with hydroquinone] results in increased secretion of IL1B protein (PMID 29908986)
- [COL2A1 protein co-treated with hydroquinone] results in increased expression of IL6 protein (PMID 29935983)
- [CYP2B1 protein results in increased metabolism of Benzene] which results in increased chemical synthesis of hydroquinone (PMID 8211999)
- [CYP2E1 protein results in increased metabolism of Benzene] which results in increased chemical synthesis of hydroquinone (PMID 8211999)
- [CYP2E1 protein results in increased metabolism of Phenol] which results in increased chemical synthesis of hydroquinone (PMID 8211999)
- EPHX1 protein promotes the reaction [[CYP2E1 protein results in increased metabolism of Benzene] which results in increased chemical synthesis of hydroquinone] (PMID 8211999)
- EPHX1 protein promotes the reaction [[CYP2E1 protein results in increased metabolism of Phenol] which results in increased chemical synthesis of hydroquinone] (PMID 8211999)
- [Glutathione co-treated with [CYP2E1 protein results in increased metabolism of Phenol]] results in increased chemical synthesis of [Glutathione binds to hydroquinone metabolite] (PMID 8211999)
- hydroquinone inhibits the reaction [Lipopolysaccharides results in increased secretion of IL1B protein] (PMID 22717997)
- hydroquinone inhibits the reaction [Lipopolysaccharides results in increased secretion of IL6 protein] (PMID 22717997)
- Acetylcysteine inhibits the reaction [[[Cadmium Chloride results in increased abundance of Cadmium] which co-treated with hydroquinone] results in increased expression of MT2A mRNA] (PMID 33188856)
- Acetylcysteine inhibits the reaction [hydroquinone results in increased expression of MT2A mRNA] (PMID 33188856)
- [[Cadmium Chloride results in increased abundance of Cadmium] which co-treated with hydroquinone] results in increased expression of MT2A mRNA (PMID 33188856)
- hydroquinone results in decreased degradation of and results in increased expression of OCLN protein (PMID 27587462)
- Acetylcysteine inhibits the reaction [[[Cadmium Chloride results in increased abundance of Cadmium] which co-treated with hydroquinone] results in decreased expression of TET1 mRNA] (PMID 33188856)
- Acetylcysteine inhibits the reaction [hydroquinone results in decreased expression of TET1 mRNA] (PMID 33188856)
- [[Cadmium Chloride results in increased abundance of Cadmium] which co-treated with hydroquinone] results in decreased expression of TET1 mRNA (PMID 33188856)
- Acetylcysteine inhibits the reaction [[[Cadmium Chloride results in increased abundance of Cadmium] which co-treated with hydroquinone] results in decreased expression of TIMP2 mRNA] (PMID 33188856)
- [[Cadmium Chloride results in increased abundance of Cadmium] which co-treated with hydroquinone] results in decreased expression of TIMP2 mRNA (PMID 33188856)
- Acetylcysteine inhibits the reaction [[[Cadmium Chloride results in increased abundance of Cadmium] which co-treated with hydroquinone] results in decreased expression of TIMP3 mRNA] (PMID 33188856)
- Acetylcysteine inhibits the reaction [hydroquinone results in decreased expression of TIMP3 mRNA] (PMID 33188856)
- [[Cadmium Chloride results in increased abundance of Cadmium] which co-treated with hydroquinone] results in decreased expression of TIMP3 mRNA (PMID 33188856)
- hydroquinone results in decreased degradation of and results in increased expression of TJP1 protein (PMID 27587462)
- hydroquinone inhibits the reaction [Lipopolysaccharides results in increased secretion of TNF protein] (PMID 22717997)
- UGT1A6 protein results in increased metabolism of hydroquinone (PMID 9118891)

Effects on cell and tissue processes:
- hydroquinone results in decreased antioxidant activity, in Pancreas (PMID 26056850)
- [hydroquinone affects mitochondrial permeability transition pore complex] which results in increased channel activity, in Liver, Mitochondria (PMID 24026541)
- hydroquinone promotes the reaction [[Calcium affects mitochondrial permeability transition pore complex] which results in increased channel activity], in Liver, Mitochondria (PMID 24026541)
- hydroquinone inhibits the reaction [[[ammonium ferrous sulfate co-treated with Ascorbic Acid] affects lipid catabolic process] which results in increased abundance of Thiobarbituric Acid Reactive Substances], in Liver, Mitochondria (PMID 24026541)
- hydroquinone affects mitochondrial permeability transition pore complex, in Liver, Mitochondria (PMID 24026541)
- alpha-naphthoflavone inhibits the reaction [hydroquinone results in increased reactive oxygen species biosynthetic process], in Neutrophils (PMID 29935983)
- hydroquinone results in increased reactive oxygen species biosynthetic process, in Neutrophils (PMID 29935983)
- hydroquinone affects regulation of blood-brain barrier permeability, in Blood-Brain Barrier, Neurons (PMID 27587462)
